Mapk1ip1 (MGI:MGI:1916796)
GO-CAM causal activity model. Organism: Mus musculus.

Annotated activities:
- Mapk1ip1 has identical protein binding; input Mapk1ip1 [physical interaction: PMID 11591653]
- Mapk1ip1 has no recorded biological process [no data found: GO_REF:0000015]
Other statements:
- Mapk1ip1 has no recorded location [no data found: GO_REF:0000015]